Type: small molecule
Organism: Homo sapiens

Targets:
- [this small molecule] up-regulates the quantity of coenzyme A(4-) (small molecule) as its precursor. PMID 33148467
- [this small molecule] up-regulates the quantity of succinate(2-) (small molecule) as its precursor. PMID 10964512
- [this small molecule] up-regulates the quantity of succinate(2-) (small molecule) as its precursor. PMID 27487822

Regulator: succinyl-CoA(5-)
Identifier: CHEBI:57292